CellML model, repository biosimulations/biosimulations-physiome: Mitochondrial energetic metabolism: a simplified model of TCA cycle with ATP production

Publication: PMID 19007794

This CellML runs in both OpenCell and COR. It is the scaled version of the model, taken from equations 29-39 in the original paper. Unfortunately the CellMl model does not recreate the published results and it requires further curation.
ABSTRACT: Mitochondria play a central role in cellular energetic metabolism. The essential parts of this metabolism are the tricarboxylic acid (TCA) cycle, the respiratory chain and the adenosine triphosphate (ATP) synthesis machinery. Here a simplified model of these three metabolic components with a limited set of differential equations is presented. The existence of a steady state is demonstrated and results of numerical simulations are presented. The relevance of a simple model to represent actual in vivo behavior is discussed.
The original paper reference is cited below:
Mitochondrial energetic metabolism: a simplified model of TCA cycle with ATP production, Nazaret C, Heiske M, Thurley K, and Mazat JP, 2009, Journal of Theoretical Biology, 258, 455-464. PubMed ID: 19007794

Component p
  values: p = 0.154
  d(p)/dtau = v1 - (v2 + v7)
Component a
  values: a = 0.063
  d(a)/dtau = (v2 - v3) / epsilon1
Component c
  values: c = 0.44
  d(c)/dtau = (v3 - v4) / epsilon2
Component k
  values: k = 0.225
  d(k)/dtau = (v4 + v6 - v5) / epsilon3
Component o
  values: o = 0.005
  d(o)/dtau = (v5 + v7 - (v3 + v8 + v6)) / epsilon4
Component n
  values: n = 0.856
  d(n)/dtau = (vresp - (v2 + v4 + 2 * v5)) / epsilon5
Component en
  values: en = 3.536
  d(en)/dtau = (vATP + v5 - (vANT + v7)) / epsilon6
Component s
  values: s = 150
  d(s)/dtau = (10 * vresp - (3 * vATP + vleak + vANT)) / epsilon7
Component v1
  v1 = 1
Component v2
  v2 = beta2 * p * n
Component v3
  v3 = beta3 * o * a
Component v4
  v4 = beta4 * c * n
Component v5
  v5 = beta5 * k * n * (1 - en)
Component v6
  v6 = beta6 * (o - delta_6 * k)
Component v7
  v7 = beta7 * p * en
Component v8
  v8 = beta8 * o
Component vANT
  vANT = beta_ANT * en
Component vleak
  vleak = beta_leak * s
Component vresp
  vresp = beta_resp * (1 - n) / (delta_r1 + 1 - n) * 1 / (1 + exp(delta_r2 * (s - 1)))
Component vATP
  vATP = beta_ATP * (2 / (1 + exp(delta_atp * (en - en_crit * s))) - 1)
Component en_crit
  en_crit = Kapp_dash / (Kapp_dash + exp((-1) * delta_crit * s))
Component normalised_constants
  values: At = 4.16 millimolar, Nt = 1.07 millimolar, Pyr_bar = 0.161, Cit_bar = 0.46, AcCoA_bar = 0.105, KG_bar = 0.146, OAA_bar = 0.004, k1 = 38 micromolar per second, k2 = 152 second order rate constant, k3 = 57142 second order rate constant, k4 = 53 second order rate constant, k5 = 40 third order rate constant, k6 = 82361 first order rate constant, k7 = 0.0032 second order rate constant, k8 = 3.6 first order rate constant, kresp = 2.5 millimolar per second, kATP = 131.9 millimolar per second, kANT = 0.1, kleak = 0.426 molar per millivolt per second, Keq = 0.3975, K = 2 millimolar, alpha = 0.1 per millivolt, b = 0.004 per millimolar, delta_psi_m = 150 millivolt, R = 8.314 joule per mole kelvin, T = 298 kelvin, F = 96485 coulomb per mole, C = 6.75e-06 millimolar per millivolt, Kapp = 4.4e-06 per millimolar, Pi = 2.44 millimolar
  beta2 = k2 / k1 * Nt * Pyr_bar
  beta3 = k3 / k1 * OAA_bar * AcCoA_bar
  beta4 = k4 / k1 * Nt * Cit_bar
  beta5 = k5 / k1 * Nt * At * KG_bar
  beta6 = k6 / k1 * OAA_bar
  beta7 = k7 / k1 * At * Pyr_bar
  beta8 = k8 / k1 * OAA_bar
  beta_ANT = kANT / k1 * At
  beta_leak = kleak / k1 * delta_psi_m
  beta_resp = kresp / k1
  beta_ATP = kATP / k1
  delta_6 = KG_bar / (OAA_bar * Keq)
  delta_r1 = K / Nt
  delta_r2 = alpha * delta_psi_m
  delta_atp = b * At
  delta_crit = 3 * 1.2 * F * delta_psi_m / (R * T)
  Kapp_dash = Kapp * Pi
  epsilon1 = AcCoA_bar / Pyr_bar
  epsilon2 = Cit_bar / Pyr_bar
  epsilon3 = KG_bar / Pyr_bar
  epsilon4 = OAA_bar / Pyr_bar
  epsilon5 = Nt / Pyr_bar
  epsilon6 = At / Pyr_bar
  epsilon7 = delta_psi_m / Pyr_bar * C
  tau = k1 / Pyr_bar * time